C1a-C2a:*-*:C2c-C2y; C1b-C1x:O2b+*-*+C1y:C2b-C1y; C2b-C1y:*-C1x:C1b+C2c-C1x+C1z; C2b-C1y:*-C1z:C1b+C2c-C1x+C2y; C2c-C1z:*-C1y:C1a+C1b+C2b-C1a+C1b+C1y
KEGG reaction class RC02579 (atom-type changes at the reaction centre, the different atoms and the matched atoms)

## Substrate-product pairs
  (+)-endo-beta-Bergamotene / 2-cis,6-cis-Farnesyl diphosphate

## Reactions
  2-cis,6-cis-Farnesyl diphosphate <=> (+)-endo-beta-Bergamotene + Diphosphate (R09609)
